Reaction: marinolic acid:CoA ligase (AMP-forming)
KEGG reaction R12494

Equation
ATP + Marinolic acid <=> AMP + Diphosphate + Marinoloyl-CoA

Compounds
  ATP (C00002, C10H16N5O13P3)
  Diphosphate (C00013, H4P2O7)
  AMP (C00020, C10H14N5O7P)
  Marinolic acid (C22211)
  Marinoloyl-CoA (C22212)

Enzymes
  marinolic acid---CoA ligase (EC 6.2.1.60)

Comment
  general reaction
